Automatic matches of the figure's words to Homo sapiens gene names (unchecked): TIMELESS, CLOCK, CRY1, NPAS2, PER1, RORB, RORA, NR1D1, CSNK1E

Caption: Schematic view of the circadian pathway. CLOCK and NPAS2 form heterodimers with ARNTL (also known as BMAL1) or ARNTL2 (BMAL2); these heterodimers act as transcription factors binding to enhancer box (E-box) elements upstream of target genes. Besides the clock-controlled genes (CCGs), which mediate the circadian pathway physiological functions, CLOCK and NPAS2 activate the transcription of other core circadian genes such as PER1, PER2, PER3 and CRY1, CRY2. PER and CRY proteins heterodimerize and activate a negative feedback loop acting directly on CLOCK and NPAS2. The activity of PER and CRY proteins is also regulated by additional proteins such as CSNK1E and CSNK1D (inhibition) and TIMELESS (unclear effect), respectively. CLOCK and NPAS2 also transactivate the expression of other pathway components such as NR1D1, NR1D2 (also known as REV-ERBs) and RORA, RORB and RORC (which are transcription factors acting through ROR/REV-ERB elements): these proteins can inhibit or enhance ARNTL transcription, respectively, which adds a further level of modulation of CLOCK/NPAS2 activity. Green lines, stimulatory effect (positive loop); red lines, inhibitory effect (negative loop)
Paper: Circadian pathway genetic variation and cancer risk: evidence from genome-wide association studies. Simone Mocellin, et al. BMC Med. 2018;16:20. PMC5817863, F1
Pathway figure: Schematic view of the circadian pathway
